NOD-like receptor-signaling pathway constructed based on full-length sequencing and annotation results of the skin transcriptome of a sperm whale
Integrated Full-Length Transcriptome and RNA-Seq to Identify Immune System Genes from the Skin of Sperm Whale (Physeter macrocephalus). Daling Wang, et al. Genes (Basel). 2021 Feb;12(2):233. PMC7914425, F5

NOD-like receptor-signaling pathway constructed based on full-length sequencing and annotation results of the skin transcriptome of a sperm whale. Enzymes or proteins are frames in ellipses, immune-related products are framed in hexagon patterns, and the dotted hexagonal boxes represent substances that are not annotated in sperm whale skin transcriptome and metabolic pathways involved in the NOD-like receptor-signaling pathway are framed in rectangles. iE-DAP: γ-D-Glu-mDAP; MDP: muramyl dipeptide.

Candidate Homo sapiens genes, from OCR of the figure and alias matching: NOD2, MAVS, IRF3, IRF7
Candidate Mus musculus genes, from OCR of the figure and alias matching: Nod2, Mavs, Apk, Irf3, Irf7, Ifna
